Illustration of carbon–nitrogen co-metabolism for amino acid biosynthesis
Mycobacterium tuberculosis carbon and nitrogen metabolic fluxes. Ye Xu, et al. Biosci Rep. 2022 Feb 25;42(2):BSR20211215. PMC8824439, F2

Amino acids are synthesised from the carbon metabolic intermediates of glycolysis, pentose phosphate pathway (PPP), and the TCA cycle and from nitrogen. Aspartate (ASP) is formed from the amination of oxaloacetate (OAA) produced from the TCA cycle. Glutamate (GLU) is formed from the amination of 2-oxoglutarate or α-ketoglutarate (OXG) produced from the TCA cycle. ASP is the nitrogen and carbon–nitrogen donor to other amino acids including threonine (THR), methionine (MET), lysine (LYS), isoleucine (ILE), and asparagine (ASN). GLU is the carbon–nitrogen donor for proline (PRO) and glutamine (GLN). Both ASP and GLU are precursors for the synthesis of arginine (ARG). Serine (SER) synthesized by the amination of 3-phosphoglyceric acid (PGA); SER is the precursor for glycine (GLY) and cysteine (CYS). Histidine (HIS), phenylalanine (PHE), tyrosine (TYR), and tryptophan (TRP) are synthesised from PPP and glycolytic intermediates (erythrose 4-phosphate (E4P) and phosphoenolpyruvate (PEP)) along with GLU, GLN, or ASP as the nitrogen donor. Valine (VAL), alanine (ALA), and leucine (LEU) are synthesized from the amination of the glycolytic intermediate pyruvate (PYR). Carbon and nitrogen atoms in amino acids are shown as black and red circles respectively. Figure was created with Biorender.com.
